microRNA: hsa-miR-592
Species: Mus musculus
Database: miRTarBase
Content: experimentally tested microRNA to target interactions; genes are those of the organism named

Weak evidence from HITS-CLIP聽, PMID 24038734 (1):
Myo1f
